# Hexachlorophene Drug Metabolism (SMP0130798, PW132466)

Organism: Homo sapiens
Category: Metabolite Pathway / Metabolic

## Proteins
Solute carrier organic anion transporter family member 1B1 (SLCO1B1, Q9Y6L6)

## Compounds and other labels in the diagram
Hexachlorophene; Liver

## Description
Hexachlorophene is a drug that is not metabolized by the human body as determined by current research and biotransformer analysis. Hexachlorophene passes through the liver and is then excreted from the body mainly through the kidney.

## References
PMID 29126136, PMID 10358072, PMID 10601278, PMID 10644574